Organism: Mus musculus
Source: MouseCyc (gene list; steps from MetaCyc)

Genes (3): Gls2, Gls, Got2

This is the pathway glutamine degradation II

Identifier: GLUTFUMARATE-PWY
